Organism: Arabidopsis thaliana (Mouse-ear cress)

Member: Methylesterase 2, gene MES2 (At2g23600), UniProt O80476, EC 3.1.1.-
  methyl (indol-3-yl)acetate + H2O => (indol-3-yl)acetate + methanol + H(+) [RHEA:32919] PMID:18467465
  methyl (-)-jasmonate + H2O => jasmonate + methanol + H(+) [RHEA:55372] PMID:18467465
  methyl salicylate + H2O => salicylate + methanol + H(+) [RHEA:33611] PMID:18467465
  methyl nicotinate + H2O => nicotinate + methanol + H(+) [RHEA:85503] PMID:30055263
  Regulation: Esterase activity is down-regulated by salicylic acid (SA). Down-regulated by agrochemicals Paraoxon, 3,4-DCl and Profenofos.
  Evidence for the pathway: experimental (PMID:30055263)
Member: Nicotinate methyltransferase 1, gene NAMT1 (At5g04370), UniProt F4JW89, EC 2.1.1.401
  nicotinate + S-adenosyl-L-methionine => methyl nicotinate + S-adenosyl-L-homocysteine [RHEA:85447] PMID:30055263
  Cofactors: Mg(2+)
  Function: Methyltransferase involved in the regulation of nicotinamide adenine dinucleotide (NAD) biosynthesis via the reversible methylation of nicotinate (NA), especially under abiotic stress (PubMed:30055263). Catalyzes the carboxyl methylation of nicotinate (NA) to yield MeNA (nicotinate methyl ester) (PubMed:30055263). Promotes the long-distance transport of MeNA, such as the transfer from roots to leaves (PubMed:30055263).
  Evidence for the pathway: experimental (PMID:30055263)

Pathway: nicotinate metabolism (cofactor biosynthesis) in Arabidopsis thaliana (Mouse-ear cress).
